The EGFR signaling pathway involving CEMIP mediation
Central Role of CEMIP in Tumorigenesis and Its Potential as Therapeutic Target. Li Li, et al. J Cancer. 2017;8(12):2238-2246. PMC5560141, F2

The EGFR signaling pathway involving CEMIP mediation. When EGF signals firstly attach HER2 receptor, heterodimerization and phosphorylation of HER2 and HER3 will be automatically processed leading to enablement of EGFR signaling pathway. The signal will head into two branches, descending activation and degradation where over-expressed CEMIP acts as connected junction. The light purple color represents CEMIP and its simple protein structure with specific binding site, wherein survival signal Src targeted 60AA near N-terminal, and NRG1 bond to N-terminal. Src branch towards Semaphorin-3A-meidated survive and NRG1 lead to proliferation through activation of MEK1. Plexin A2 bond to G8 domain of C-terminal initiating suppression of apoptosis. The dashed arrows describe the EGF signaling routine, so do the curved arrows. Thick line from Plexin A2 to Semaphorin 3A means it cuts off the delivery of apoptotic signal to Semaphorin 3A. The participation of over-expressed CEMIP also prevent EGF signals from consumption of lysosomal enzyme (LAMP2).

Text mining of the figure suggests these Homo sapiens genes: EGF, CEMIP, NRG1, SRC
Text mining of the figure suggests these Mus musculus genes: Egf, Cemip, Nrg1, Src
